campesine A + acetyl-CoA = campesine C + CoA
Rhea reaction RHEA:82827

Left side:
- campesine A [campesine A(1+)]: CHEBI:232509; formula C16H24N3, charge 1; SMILES CC(C)[C@H]1CN[C@@H](Cc2c[nH]c3ccccc23)C[NH2+]1
- acetyl-CoA [acetyl-CoA(4−)]: CHEBI:57288; formula C23H34N7O17P3S, charge -4; SMILES CC(=O)SCCNC(=O)CCNC(=O)[C@H](O)C(C)(C)COP(=O)([O-])OP(=O)([O-])OC[C@H]1O[C@@H](n2cnc3c(N)ncnc32)[C@H](O)[C@@H]1OP(=O)([O-])[O-]
Right side:
- campesine C [campesine C(1+)]: CHEBI:232511; formula C18H26N3O, charge 1; SMILES CC(=O)N1C[C@H](Cc2c[nH]c3ccccc23)[NH2+]C[C@@H]1C(C)C
- CoA [coenzyme A(4−)]: CHEBI:57287; formula C21H32N7O16P3S, charge -4; SMILES CC(C)(COP(=O)([O-])OP(=O)([O-])OC[C@H]1O[C@@H](n2cnc3c(N)ncnc32)[C@H](O)[C@@H]1OP(=O)([O-])[O-])[C@@H](O)C(=O)NCCC(=O)NCCS
Reaction SMILES (left to right): CC(C)[C@H]1CN[C@@H](CC2=CNC3=CC=CC=C23)C[NH2+]1.CC(=O)SCCNC(=O)CCNC(=O)[C@H](O)C(C)(C)COP(=O)([O-])OP(=O)([O-])OC[C@H]1O[C@@H](N2C=NC3=C2N=CN=C3N)[C@H](O)[C@@H]1OP(=O)([O-])[O-]>>CC(=O)N1C[C@H](CC2=CNC3=CC=CC=C23)[NH2+]C[C@@H]1C(C)C.CC(C)(COP(=O)([O-])OP(=O)([O-])OC[C@H]1O[C@@H](N2C=NC3=C2N=CN=C3N)[C@H](O)[C@@H]1OP(=O)([O-])[O-])[C@@H](O)C(=O)NCCC(=O)NCCS
Status: approved, chemically balanced.

Enzymes curated in Swiss-Prot (1 proteins, 1 organisms):
- Aspergillus campestris (strain IBT 28561): cpsE, O-acetyltransferase cpsE (A0A2I1CSH9; physiological direction left-to-right; experimental; PMID:38527935)

Literature: PMID:38527935
